SRPX (Homo sapiens): relations recorded in Comparative Toxicogenomics Database
Pathway Commons computed the links between genes from records about chemicals. Many just mean that two genes share a chemical or a treatment in the cited papers.

SRPX has its expression controlled by INS [PMID 28628672]; NOG [PMID 27188386]; PPARA [PMID 19710929]; TGFB1 [PMID 30165855].
SRPX is affected by 17beta-estradiol [PMID 17404688, 20660070, 25321415, 30165855]; 3-isobutyl-1-methyl-7H-xanthine [PMID 28628672]; 5-aza-2'-deoxycytidine [PMID 23300844]; 5-azacytidine [PMID 19194470]; Arsenic Trioxide [PMID 22521957]; CGP 52608 [PMID 28238834]; N(alpha)-methyl-L-tryptophan [PMID 31054353]; Rosiglitazone [PMID 25572481]; acetylsalicylic acid [PMID 15456535]; aflatoxin B1 [PMID 20106945]; aldehyde [PMID 25014914]; all-trans-retinoic acid [PMID 21934132]; aristolochic acid A [PMID 33212167]; benzo[a]pyrene [PMID 20106945, 21632981, 27901495, 32234424]; beta-naphthoflavone [PMID 19737606, 32858204]; bis(2-ethylhexyl) phthalate [PMID 31163220]; bisphenol A [PMID 28628672, 31601247, 34186270]; butanal [PMID 26079696]; carbamazepine [PMID 25979313]; chloropicrin [PMID 26352163, 28476498]; cisplatin [PMID 23300844, 27392435, 27594783]; cobalt dichloride [PMID 19320972, 19376846]; cyclosporin A [PMID 20106945, 27989131]; dexamethasone [PMID 25047013, 28628672]; dorsomorphin [PMID 27188386].
SRPX is affected by entinostat [PMID 26272509, 27188386]; fulvestrant [PMID 31601247]; indometacin [PMID 28628672]; medroxyprogesterone acetate [PMID 20843944]; mifepristone [PMID 17584828]; pentanal [PMID 26079696]; pirinixic acid [PMID 19710929]; progesterone [PMID 17404688, 20660070, 20726854, 21795739]; propanal [PMID 26079696]; quercetin [PMID 21632981]; sodium arsenite [PMID 28589171]; temozolomide [PMID 31758290]; tert-butyl hydroperoxide [PMID 15336504]; testosterone [PMID 33359661]; testosterone enanthate [PMID 17440010]; trichostatin A [PMID 24935251, 26272509, 27188386]; triclosan [PMID 30510588]; troglitazone [PMID 25572481, 28973697]; tunicamycin [PMID 22378314]; valproic acid [PMID 23179753, 24383497, 24935251, 25979313, 26272509, 27188386 and 2 more]; vorinostat [PMID 18769122, 26272509, 27188386].
SRPX is in a complex with RORA.